Relations of Homo sapiens UGT2B15 in PathBank, through Pathway Commons
Pathway Commons derived these pairs by rule from the database's reactions. Any PMIDs belong to those reactions, and may not test the pair.

UGT2B15 catalyses a step that follows the step catalysed by CYP2D6.